RAD18 (RAD18 homolog (S. cerevisiae))
Signalling relations curated in SPIKE. Organism: Homo sapiens.

Member of: RAD18-UBE2B (complex); RAD18-SHPRH (complex); RAD18-UBE2A (complex)
Upstream: ATR regulates (effect not stated) RAD18 by phosphorylation. QIN [Mu 2007, PMID 17478428]
Upstream: ATM regulates (effect not stated) RAD18 by phosphorylation [Matsuoka 2007, PMID 17525332]
Downstream: RAD18 activates (+) RAD51C by physical interaction [Huang 2009, PMID 19396164]
Downstream: RAD18 activates (+) RAD9A by physical interaction. Human RAD18 interacts with ubiquitylated chromatin components and facilitates RAD9 recruitment to DNA double strand breaks 

Akiko Inagaki, Esther Sleddens-Linkels, Wiggert A. van Cappellen, Richard G. Hibbert , Titia K. Sixma, Jan H. J. Hoeijmakers, J. Anton Grootegoed1, and Willy M. Baarends
Interacts with: UBE2I (Y2H) [PMID 19549727]; UBE2B (Y2H) [PMID 19549727, 20971043]; UBE2A (Y2H) [PMID 19549727, 20971043]; WRNIP1 [PMID 19556710]; RAD51C (IP) [PMID 19396164]